MNXR205532: reaction in the MetaNetX namespace

Reaction: (13Z)-docosenoate (MNXM11520) + H(+) (MNXM1) + cholesterol (MNXM726122) = Cholest-5-En-3B-Yl (13Z-Docosenoate) (MNXM1560537) + H2O (WATER)
Mass and charge balanced.
Compounds:
- (13Z)-docosenoate (MNXM11520; chebi:32393), C22H41O2, charge -1, SMILES CCCCCCCC/C=C\CCCCCCCCCCCC(=O)[O-]
- H(+) (MNXM1; mnx:PROTON), H, charge 1, SMILES [H+]
- cholesterol (MNXM726122; chebi:16113), C27H46O, charge 0, SMILES CC(C)CCC[C@@H](C)[C@H]1CC[C@H]2[C@@H]3CC=C4C[C@@H](O)CC[C@]4(C)[C@H]3CC[C@]12C
- Cholest-5-En-3B-Yl (13Z-Docosenoate) (MNXM1560537; vmhM:M01462), C49H86O2, charge 0, SMILES CCCCCCCCC=CCCCCCCCCCCCC(=O)OC1CCC2(C)C(=CCC3C2CCC2(C)C(C(C)CCCC(C)C)CCC32)C1
- H2O (WATER; mnx:WATER), H2O, charge 0, SMILES [H]O[H]

The same reaction in each source database:
- VMH HMR_3567: Water + Cholest-5-En-3B-Yl (13Z-Docosenoate) => h + cholesterol + docosenoic acid (C22:1)
- VMH HMR_3713: Water + Cholest-5-En-3B-Yl (13Z-Docosenoate) => h + cholesterol + docosenoic acid (C22:1)
